MNXR168375: reaction in the MetaNetX namespace

Reaction: 3-oxododecanoyl-[ACP] + CO2 + CoA = decanoyl-CoA + carboxyacetyl-[acyl-carrier protein]
Not balanced or not checked.

The same reaction in each source database:
- Rhea 43652: decanoyl-CoA + malonyl-[ACP] + H(+) = 3-oxododecanoyl-[ACP] + CO2 + CoA
